Curated chemical-gene interactions, Comparative Toxicogenomics Database
Organism: Homo sapiens

Interactions in context:
- the compound inhibits the reaction [Buthionine Sulfoximine inhibits the reaction [SLC31A1 protein results in increased import of Copper]] (PMID 23426973)

Effects on cell and tissue processes:
- the compound inhibits the reaction [low density lipoprotein triglyceride results in increased cell death], in Macrophages, Cells, Cultured (PMID 16895798)

Compound: glutathione diethyl ester (MeSH C083627)
